Cra regulon (part 1 of 2)
Escherichia coli K-12 MG1655, RegulonDB 14.5

"Catabolite repressor activator," Cra, which was initially named "Fructose repressor," "FruR," is a dual transcriptional regulator that plays a pleiotropic role to modulate the direction of carbon flow through the different metabolic pathways of energy metabolism, but independently of the CRP regulator . For this reason the Cra regulator is implicated in the expression of a large number of operons that encode enzymes which comprise central pathways of carbon metabolism. Cra acts as an activator of genes encoding gluconeogenic , Krebs cycle , and glyoxylate shunt enzymes, and the negative effect on genes encoding Entner-Doudoroff pathway and glycolytic enzymes .

Encoded by: cra
Also called: Shl; FruC; FruR; Cra
Active forms: DNA-binding transcriptional dual regulator Cra, Cra-β-D-fructofuranose 1-phosphate
Effectors that activate it: β-D-fructofuranose 1-phosphate
Regulator type: transcription factor
Targets: 133 genes (49 activated, 60 repressed, 24 both)
Site symmetry: inverted-repeat
Sequences: binding site in capitals, flanks in lower case

Regulated transcription units and genes:
- aroP (promoter aroPp1, sigma70): aroP, aromatic amino acid:H+ symporter AroP
    activator, site taaaaatccgAATTGAACCGATTCACTTaccaattttg at -177.5 from the transcription start; strong evidence (automated inference based on similarity to consensus sequences; high-throughput genomic selex-chip evidence; high-throughput chip-exo evidence; gene expression analysis; high-throughput dna affinity purification (dap) sequencing). PMID 18648770, 21115656, 34824476, 29394395
- aroP (promoter aroPp2, sigma70): aroP, aromatic amino acid:H+ symporter AroP
    activator, site taaaaatccgAATTGAACCGATTCACTTaccaattttg at -198.5 from the transcription start; strong evidence (automated inference based on similarity to consensus sequences; high-throughput genomic selex-chip evidence; high-throughput chip-exo evidence; inferred computationally without human oversight; gene expression analysis; high-throughput dna affinity purification (dap) sequencing). PMID 18648770, 21115656, 34824476, 29394395
- manXYZ (promoter manXp, sigma70): manX, mannose-specific PTS enzyme IIAB component; manY, mannose-specific PTS enzyme IIC component; manZ, mannose-specific PTS enzyme IID component
    repressor, site tgtagcccttATCTGAATCGATTCGAttgtggacga at 40.5 from the transcription start; strong evidence (automated inference based on similarity to consensus sequences; gene expression analysis; high-throughput dna affinity purification (dap) sequencing; high-throughput genomic selex-chip evidence). PMID 18648770, 34824476, 21115656
- sgrST-setA (promoter sgrSp, sigma70): sgrS, small regulatory RNA SgrS; sgrT, PtsG glucose transporter inhibitor; setA, sugar exporter SetA
    repressor, site tgcaccagttGATCGATACGATCCTGCTccagcaggtc at -332.5 from the transcription start; strong evidence (automated inference based on similarity to consensus sequences; high-throughput genomic selex-chip evidence; gene expression analysis). PMID 21115656
- pdhR-aceEF-lpdA (promoter pdhRp, sigma70): pdhR, DNA-binding transcriptional dual regulator PdhR; aceE, pyruvate dehydrogenase E1 component; aceF, pyruvate dehydrogenase E2 subunit; lpd, lipoamide dehydrogenase
    repressor, site caaaattggtAAGTGAATCGGTTCAATTcggattttta at -185.5 from the transcription start; strong evidence (automated inference based on similarity to consensus sequences; high-throughput genomic selex-chip evidence; high-throughput chip-exo evidence; gene expression analysis; high-throughput rna-seq evidence; high-throughput dna affinity purification (dap) sequencing). PMID 18648770, 21115656, 29394395, 34824476
- prpBCDE (promoter prpBp, sigma54): prpB, 2-methylisocitrate lyase; prpC, 2-methylcitrate synthase; prpD, 2-methylcitrate dehydratase; prpE, propionyl-CoA synthetase
    repressor, site ctgaaacgttAACTGAAACGCATATTTGcggattagtt at -101.5 from the transcription start; strong evidence (automated inference based on similarity to consensus sequences; gene expression analysis; high-throughput genomic selex-chip evidence). PMID 21115656
- cyoABCDE (promoter cyoAp, sigma70): cyoA, cytochrome bo3 subunit 2; cyoB, cytochrome bo3 subunit 1; cyoC, cytochrome bo3 subunit 3; cyoD, cytochrome bo3 subunit 4; cyoE, heme O synthase
    repressor, site aattctatttTTCTTACACGATTCAGCTaatgagtctt at -268.5 from the transcription start; weak evidence (automated inference based on similarity to consensus sequences; gene expression analysis). PMID 21115656
- marRAB (promoter marRp, sigma70): marR, DNA-binding transcriptional repressor MarR; marA, DNA-binding transcriptional dual regulator MarA; marB, multiple antibiotic resistance protein MarB
    repressor, site attgaacaaaACTTGAACCGATTTAGCAaaacgtggca at -72.5 from the transcription start; strong evidence (automated inference based on similarity to consensus sequences; gene expression analysis; high-throughput dna affinity purification (dap) sequencing; high-throughput genomic selex-chip evidence). PMID 21115656, 34824476
- zwf (promoter zwfp, sigma70): zwf, NADP+-dependent glucose-6-phosphate dehydrogenase
    repressor, site gggtggataaGCGTTTACAGTTTTCGCAagctcgtaaa at -35.5 from the transcription start; weak evidence (automated inference based on similarity to consensus sequences; gene expression analysis). PMID 21115656
- fbaB (promoter fbaBp, sigma38): fbaB, fructose-bisphosphate aldolase class I
    repressor, site acattttttcTGATGAATCGAGCCAACAgaaaacgctg at -35.5 from the transcription start; strong evidence (automated inference based on similarity to consensus sequences; gene expression analysis; high-throughput dna affinity purification (dap) sequencing; high-throughput genomic selex-chip evidence). PMID 21115656, 34824476
- glcC (promoter glcCp, sigma70): glcC, DNA-binding transcriptional dual regulator GlcC
    repressor, site aattgatgtaACATAATCACTTACGTGAtgtgcgtgtt at -4.5 from the transcription start; weak evidence (automated inference based on similarity to consensus sequences; gene expression analysis). PMID 21115656
- gpmM-envC-yibQ (promoter gpmMp1): gpmM, 2,3-bisphosphoglycerate-independent phosphoglycerate mutase; envC, murein hydrolase activator EnvC; yibQ, divergent polysaccharide deacetylase domain-containing protein YibQ
    repressor, site cttcagaggcTATTTTATCGATTCAGCTgtagtaaaat at -31.5 from the transcription start; strong evidence (automated inference based on similarity to consensus sequences; chip-exo evidence used in manual assertion; gene expression analysis; high-throughput rna-seq evidence; high-throughput dna affinity purification (dap) sequencing; high-throughput genomic selex-chip evidence). PMID 21115656, 29394395, 34824476
- ppc (promoter ppcp): ppc, phosphoenolpyruvate carboxylase
    repressor, site tttattcgttTGCTGAAGCGATTTCGCAgcatttgacg at -46.5 from the transcription start; weak evidence (automated inference based on similarity to consensus sequences; gene expression analysis; high-throughput dna affinity purification (dap) sequencing). PMID 21115656, 34824476
- fruBKA (promoter fruBp, sigma70): fruB, fructose-specific PTS multiphosphoryl transfer protein FruB; fruK, 1-phosphofructokinase; fruA, fructose-specific PTS multiphosphoryl transfer protein FruA
    repressor when bound to β-D-fructofuranose 1-phosphate, site ttttctcataGAGGCTGAATCGTTTCAAttcagcaaga at 73.5 from the transcription start; strong evidence (automated inference based on similarity to consensus sequences; high-throughput genomic selex-chip evidence; chip-exo evidence used in manual assertion; gene expression analysis; high-throughput rna-seq evidence; high-throughput dna affinity purification (dap) sequencing). PMID 21115656, 29394395, 34824476
    repressor when bound to β-D-fructofuranose 1-phosphate, site gtattatgctTTCTTGAAACGTTTCAGCgcgatcttgt at 7.5 from the transcription start; strong evidence (automated inference based on similarity to consensus sequences; high-throughput genomic selex-chip evidence; non-traceable author statement; gene expression analysis; high-throughput rna-seq evidence). PMID 21115656, 29394395, 8230205
- tpiA (promoter tpiAp2, sigma70): tpiA, triose-phosphate isomerase
    repressor, site tgaccttcgcTGTTGAACCGATTAAGCTggcgctatct at -91.5 from the transcription start; strong evidence (automated inference based on similarity to consensus sequences; high-throughput chip-exo evidence; gene expression analysis; high-throughput rna-seq evidence; high-throughput genomic selex-chip evidence). PMID 21115656, 29394395
- mpl (promoter mplp1, sigma70): mpl, UDP-N-acetylmuramate—L-alanyl-γ-D-glutamyl-meso-2,6-diaminoheptanedioate ligase
    repressor, site tgttgcgctcAGGTGAATCGCGCCAGCAaattacggat at -36.5 from the transcription start; strong evidence (automated inference based on similarity to consensus sequences; high-throughput genomic selex-chip evidence; chip-exo evidence used in manual assertion; gene expression analysis; high-throughput rna-seq evidence). PMID 21115656, 29394395
- poxB (promoter poxBp1, sigma70): poxB, pyruvate oxidase
    activator; weak evidence (gene expression analysis). PMID 21718532
- betT (promoter betTp, sigma70): betT, choline:H+ symporter
    activator; weak evidence (gene expression analysis). PMID 21718532
- betIBA (promoter betIp, sigma70): betI, DNA-binding transcriptional repressor BetI; betB, betaine aldehyde dehydrogenase; betA, choline dehydrogenase
    activator; weak evidence (gene expression analysis). PMID 21718532
- csgDEFG (promoter csgDp1, sigma70): csgD, DNA-binding transcriptional dual regulator CsgD; csgE, curli assembly component CsgE; csgF, curli assembly component CsgF; csgG, curli secretion channel
    activator, site tacccatttaGGGCTGATTTATTACTACacacagcagt at 46.5 from the transcription start; confirmed evidence (automated inference based on similarity to consensus sequences; binding of purified proteins; site mutation; gene expression analysis). PMID 21559929
    activator, site cgaaaggactACACCGAAATATTTTTTAtatgcattat at -196.5 from the transcription start; confirmed evidence (automated inference based on similarity to consensus sequences; binding of purified proteins; site mutation; gene expression analysis). PMID 21559929
    activator, site tgtggagaaaAAACAAGAACGTTTTACAtgacgaaagg at -227.5 from the transcription start; confirmed evidence (automated inference based on similarity to consensus sequences; binding of purified proteins; site mutation; gene expression analysis). PMID 21559929
    activator, site catttaagaaATTAAATCATTTCAACTTggttgttaac at -563.5 from the transcription start; strong evidence (automated inference based on similarity to consensus sequences; binding of purified proteins; gene expression analysis). PMID 21559929
- cydAB (promoter cydAp5, sigma70): cydA, cytochrome bd-I subunit 1; cydB, cytochrome bd-I subunit 2
    activator, site aaacctgtttATTGTAAGGATTTTGCGGcgtaatatat at -105.5 from the transcription start; strong evidence (binding of purified proteins; automated inference based on similarity to consensus sequences; gene expression analysis). PMID 8824175
    activator, site cgtcgaaaaaTGCAAATTTGCTTCAACAaaaacctgtt at -134.5 from the transcription start; strong evidence (binding of purified proteins; automated inference based on similarity to consensus sequences; gene expression analysis). PMID 8824175
- gapA (promoter gapAp1, sigma70): gapA, glyceraldehyde-3-phosphate dehydrogenase A
    repressor, site ggaataagttGCTGAATCGTTTTTTCaaccgttgat at -725.5 from the transcription start; confirmed evidence (a person inferred or reviewed a computer inference of sequence function based on similarity to a consensus sequence.; binding of purified proteins; chip-exo evidence used in manual assertion; gene expression analysis; high-throughput dna affinity purification (dap) sequencing; high-throughput genomic selex-chip evidence). PMID 16115199, 34824476, 21115656, 29394395
    repressor, site ttgtcgcaatGATTGACACGATTCCGCTtgacgctgcg at -43.5 from the transcription start; confirmed evidence (binding of purified proteins; chip-exo evidence used in manual assertion; automated inference based on similarity to consensus sequences; gene expression analysis; high-throughput rna-seq evidence; high-throughput genomic selex-chip evidence). PMID 16115199, 29394395, 21115656
- gapA-yeaD (promoter gapAp2, sigma32): gapA, glyceraldehyde-3-phosphate dehydrogenase A; yeaD, putative aldose 1-epimerase YeaD
    repressor, site ttgtcgcaatGATTGACACGATTCCGCTtgacgctgcg at 74.5 from the transcription start; confirmed evidence (binding of purified proteins; chip-exo evidence used in manual assertion; automated inference based on similarity to consensus sequences; gene expression analysis; high-throughput genomic selex-chip evidence). PMID 16115199, 21115656, 29394395
    repressor, site ggaataagttGCTGAATCGTTTTTTCaaccgttgat at -608.5 from the transcription start; confirmed evidence (a person inferred or reviewed a computer inference of sequence function based on similarity to a consensus sequence.; binding of purified proteins; chip-exo evidence used in manual assertion; gene expression analysis; high-throughput dna affinity purification (dap) sequencing; high-throughput genomic selex-chip evidence). PMID 16115199, 34824476, 21115656, 29394395
- gapA (promoter gapAp3, sigma70): gapA, glyceraldehyde-3-phosphate dehydrogenase A
    repressor, site ttgtcgcaatGATTGACACGATTCCGCTtgacgctgcg at 95.5 from the transcription start; confirmed evidence (binding of purified proteins; chip-exo evidence used in manual assertion; automated inference based on similarity to consensus sequences; gene expression analysis; high-throughput genomic selex-chip evidence). PMID 16115199, 29394395, 21115656
    repressor, site ggaataagttGCTGAATCGTTTTTTCaaccgttgat at -587.5 from the transcription start; confirmed evidence (a person inferred or reviewed a computer inference of sequence function based on similarity to a consensus sequence.; binding of purified proteins; chip-exo evidence used in manual assertion; gene expression analysis; high-throughput dna affinity purification (dap) sequencing; high-throughput genomic selex-chip evidence). PMID 16115199, 34824476, 21115656, 29394395
- gapA (promoter gapAp4, sigma70): gapA, glyceraldehyde-3-phosphate dehydrogenase A
    repressor when bound to β-D-fructofuranose 1-phosphate, site ttgtcgcaatGATTGACACGATTCCGCTtgacgctgcg at 166.5 from the transcription start; confirmed evidence (binding of purified proteins; chip-exo evidence used in manual assertion; automated inference based on similarity to consensus sequences; gene expression analysis; high-throughput rna-seq evidence; high-throughput genomic selex-chip evidence). PMID 16115199, 29394395, 21115656
    repressor when bound to β-D-fructofuranose 1-phosphate, site ggaataagttGCTGAATCGTTTTTTCaaccgttgat at -516.5 from the transcription start; confirmed evidence (a person inferred or reviewed a computer inference of sequence function based on similarity to a consensus sequence.; binding of purified proteins; chip-exo evidence used in manual assertion; gene expression analysis; high-throughput dna affinity purification (dap) sequencing; high-throughput genomic selex-chip evidence). PMID 16115199, 34824476, 21115656, 29394395
- pdeL (promoter pdeLp1, sigma70): pdeL, DNA-binding transcriptional regulator/c-di-GMP phosphodiesterase PdeL
    repressor, site cagttgatctGGATTGTTAAATTCATATaatgcgcctt at -13.5 from the transcription start; strong evidence (high-throughput chip-exo evidence; automated inference based on similarity to consensus sequences; gene expression analysis; high-throughput rna-seq evidence). PMID 16115199, 29394395
    repressor, site ggttatcattTGCTGAATGGATTCAGTCttaatgagtg at -159.5 from the transcription start; confirmed evidence (a person inferred or reviewed a computer inference of sequence function based on similarity to a consensus sequence.; binding of purified proteins; high-throughput chip-exo evidence; gene expression analysis; high-throughput rna-seq evidence; high-throughput dna affinity purification (dap) sequencing). PMID 16115199, 29394395, 34824476
- hypF (promoter hypFp3, sigma70): hypF, carbamoyl--[HypE] ligase
    repressor, site ctggagaattTGATGAACCGTTTCATCAttgctgacgc at 7.5 from the transcription start; confirmed evidence (a person inferred or reviewed a computer inference of sequence function based on similarity to a consensus sequence.; binding of purified proteins; gene expression analysis; high-throughput genomic selex-chip evidence). PMID 16115199, 21115656
- eno (promoter enop1): eno, enolase
    repressor, site cgtcaacatcAAACTGATCGATTCACAAgatgttgaaa at -8.5 from the transcription start; strong evidence (binding of purified proteins; chip-exo evidence used in manual assertion; gene expression analysis; high-throughput rna-seq evidence). PMID 16115199, 29394395
    repressor, site gacgattataTTTGTAAACGATTCAGCTtaaactgccc at -205.5 from the transcription start; confirmed evidence (a person inferred or reviewed a computer inference of sequence function based on similarity to a consensus sequence.; binding of purified proteins; chip-exo evidence used in manual assertion; gene expression analysis; high-throughput rna-seq evidence; high-throughput genomic selex-chip evidence). PMID 16115199, 29394395, 21115656
- eno (promoter enop2): eno, enolase
    repressor, site cgtcaacatcAAACTGATCGATTCACAAgatgttgaaa at 20.5 from the transcription start; strong evidence (binding of purified proteins; chip-exo evidence used in manual assertion; gene expression analysis; high-throughput rna-seq evidence). PMID 16115199, 29394395
    repressor, site gacgattataTTTGTAAACGATTCAGCTtaaactgccc at -177.5 from the transcription start; confirmed evidence (a person inferred or reviewed a computer inference of sequence function based on similarity to a consensus sequence.; binding of purified proteins; chip-exo evidence used in manual assertion; gene expression analysis; high-throughput rna-seq evidence; high-throughput genomic selex-chip evidence). PMID 16115199, 29394395, 21115656
- eno (promoter enop3): eno, enolase
    repressor, site cgtcaacatcAAACTGATCGATTCACAAgatgttgaaa at 164.5 from the transcription start; strong evidence (binding of purified proteins; chip-exo evidence used in manual assertion; gene expression analysis; high-throughput rna-seq evidence). PMID 16115199, 29394395
    repressor, site gacgattataTTTGTAAACGATTCAGCTtaaactgccc at -33.5 from the transcription start; confirmed evidence (a person inferred or reviewed a computer inference of sequence function based on similarity to a consensus sequence.; binding of purified proteins; chip-exo evidence used in manual assertion; gene expression analysis; high-throughput rna-seq evidence; high-throughput genomic selex-chip evidence). PMID 16115199, 29394395, 21115656
- crp (promoter crpp1, sigma70): crp, DNA-binding transcriptional dual regulator CRP
    activator, site cctgggtcatGCTGAAGCGAGACACCaggagacaca at -45.5 from the transcription start; confirmed evidence (binding of purified proteins; site mutation; gene expression analysis; high-throughput genomic selex-chip evidence). PMID 24923415, 21115656
- glk (promoter glkp2, sigma38): glk, glucokinase
    repressor, site ctgcaattggTGCTGAAACGATAAAGTAattgtgtgac at -91.5 from the transcription start; strong evidence (automated inference based on similarity to consensus sequences; chip-exo evidence used in manual assertion; a person inferred or reviewed a computer inference of sequence function based on similarity to a consensus sequence.; gene expression analysis; high-throughput rna-seq evidence; high-throughput dna affinity purification (dap) sequencing; high-throughput genomic selex-chip evidence). PMID 21115656, 29394395, 9023215, 34824476
    activator, site ctgcaattggTGCTGAAACGATAAAGTAattgtgtgac at -91.5 from the transcription start; strong evidence (automated inference based on similarity to consensus sequences; chip-exo evidence used in manual assertion; a person inferred or reviewed a computer inference of sequence function based on similarity to a consensus sequence.; gene expression analysis; high-throughput rna-seq evidence; high-throughput dna affinity purification (dap) sequencing; high-throughput genomic selex-chip evidence). PMID 21115656, 29394395, 9023215, 34824476
- adhE (promoter adhEp, sigma38): adhE, fused acetaldehyde-CoA dehydrogenase and Fe-dependent alcohol dehydrogenasealdehyde/alcohol dehydrogenase AdhE
    repressor, site gaaaagcgatGCTGAAAGGTGTCAGCtttgcaaaaa at 36.5 from the transcription start; confirmed evidence (site mutation; inferred computationally without human oversight; chip-exo evidence used in manual assertion; binding of cellular extracts; gene expression analysis; high-throughput rna-seq evidence; high-throughput dna affinity purification (dap) sequencing; high-throughput genomic selex-chip evidence). PMID 12083772, 18648770, 29394395, 9371462, 34824476, 21115656
- sgrST-setA (promoter sgrSp2, sigma38): sgrS, small regulatory RNA SgrS; sgrT, PtsG glucose transporter inhibitor; setA, sugar exporter SetA
    repressor, site tgcaccagttGATCGATACGATCCTGCTccagcaggtc at -332.5 from the transcription start; strong evidence (automated inference based on similarity to consensus sequences; high-throughput genomic selex-chip evidence; gene expression analysis). PMID 21115656
- tpiA (promoter tpiAp, sigma38): tpiA, triose-phosphate isomerase
    repressor, site tgaccttcgcTGTTGAACCGATTAAGCTggcgctatct at -91.5 from the transcription start; strong evidence (automated inference based on similarity to consensus sequences; high-throughput chip-exo evidence; gene expression analysis; high-throughput rna-seq evidence; high-throughput genomic selex-chip evidence). PMID 21115656, 29394395
- poxB (promoter poxBp2, sigma38): poxB, pyruvate oxidase
    activator; weak evidence (gene expression analysis). PMID 21718532
